Pathway figure: Cellular FLICE-inhibitory protein: an attractive therapeutic target?
Paper: Cellular FLICE-inhibitory protein: an attractive therapeutic target?. Olivier Micheau. Expert Opin Ther Targets. ;7(4):559-573. PMC2984612, F1
Automatic matches of the figure's words to Homo sapiens gene names (unchecked): FAS, FADD, BID, CAD

Caption: The intrinsic pathway can be initiated by the release of proapototic molecules such as cytochrome c, from damaged mitochondria, which activate the intracellular receptor Apaf-1 (Apoptotic Protease-Activating Factor 1) forming with caspase-9 a proteotically active structure called the apoptosome []. Extrinsic activation of apoptosis, on the other hand, can occur upon stimulation of a cell membrane associated death receptor (DR). To date eight DRs have been described: TNF-R1 (CD120a) [, ], Fas (APO-1 or CD95) [, ], TRAMP (DR3, Apo3, LARD or Wsl-1)[–], TRAIL-R1 (DR4) [–], TRAIL-R2 (DR5) [, ], DR6 [], NGFR (p75NTR) [] and EDA-R (ectodermal dysplasia receptor) []. The best characterized are TRAIL-R1/R2 and Fas, which have been shown to play a crucial role in the immune system, in both immune-cell mediated cytotoxicity and downregulation of immune responses. Upon binding with their cognate ligands, these receptors form aggregates that enable the recruitment of the adapter molecule FADD (MORT1) [] and the initiator protease caspase-8 (FLICE, MACH, MCH5) [–], hence forming the so-called Death-Inducing Signalling Complex (DISC) in which caspase-8 is processed and activated []. Both intrinsic and extrinsic systems transmit signals through protein–protein interactions that are mediated by homologous and evolutionarily related protein-interaction motifs, including the death domain (DD), the death effector domain (DED) or the caspase-recruitment domain (CARD). Execution of the apoptotic process in all instances is dependent on a family of intracellular cysteine proteases, called caspases [, –]. These interactions induce caspase activation by cleavage in a close proximity [] that enables the activation of the caspase cascade culminating in the cleavage of various substrates, such as lamins, fodrin, gelsolin, actin or the Inhibitor of Caspase-Activated DNase (ICAD), leading to cell dismantle ().
